MNXR112778: R09348

Reaction: 8-D-Olivosyl-landomycin (MNXM10443) = Landomycin D (MNXM106038)
Not balanced or not checked.
Compounds:
- 8-D-Olivosyl-landomycin (MNXM10443; chebi:81954), C25H24O9, charge 0, SMILES CC1=CC2=C(C(O)=C1)C1=C(C(=O)C3=C(O[C@H]4C[C@@H](O)[C@H](O)[C@@H](C)O4)C=CC(O)=C3C1=O)[C@H](O)C2
- Landomycin D (MNXM106038; chebi:70060), C31H34O12, charge 0, SMILES CC1=CC(O)=C2C(=C1)C[C@@H](O)C1=C2C(=O)C2=C(C1=O)C(O[C@H]1C[C@@H](O)[C@H](O[C@H]3C[C@@H](O)[C@H](O)[C@@H](C)O3)[C@@H](C)O1)=CC=C2O

The same reaction in each source database:
- KEGG R09348: 8-D-Olivosyl-landomycin <=> Landomycin D
- ModelSEED rxn16189 (R09348): 8-D-Olivosyl-landomycin = Landomycin D
